PurR regulon
Haemophilus somnus 2336, RegPrecise 3

Biological process: Purine metabolism
Effector: Hypoxanthine; Guanine
Regulator family: LacI
Regulator locus tag: HSM_1510
Regulog: PurR - Pasteurellales
Regulator type: Transcription factor
Regulation mode: repressor
Size: 11 genes in 7 operons
Method: comparative genomics reconstruction; positions are relative to the first gene's start codon

Regulated operons:
Operon purC
  Site: ATGTAAACGTTTGCTT at -75 (score 5.5)
  purC (HSM_0251): Phosphoribosylaminoimidazole-succinocarboxamide synthase (EC 6.3.2.6)
Operon yjcD
  Site: ACGCAAACGTTTACTA at -82 (score 5.5)
  yjcD (HSM_0952): Prediceted xanthine/uracil permease
Operon purL
  Site: AGGCAAACGTTTTCGT at -74 (score 5.8)
  purL (HSM_0498): Phosphoribosylformylglycinamidine synthase, synthetase subunit (EC 6.3.5.3) / Phosphoribosylformylglycinamidine synthase, glutamine amidotransferase subunit (EC 6.3.5.3)
Operon HSM_0473
  Site: TCGAAAACGATTGCCT at -71 (score 5.1)
  HSM_0473: phosphoribosylaminoimidazole synthetase
Operon purE
  Site: CCGCAATCGTTTGCTT at -68 (score 5.6)
  purE (HSM_1081): Phosphoribosylaminoimidazole carboxylase catalytic subunit (EC 4.1.1.21)
Operon purH-dcaA-purD-glyA
  Site: GAGCAAACGTTTGCGT at -61 (score 5.8)
  purH (HSM_0385): IMP cyclohydrolase (EC 3.5.4.10) / Phosphoribosylaminoimidazolecarboxamide formyltransferase (EC 2.1.2.3)
  dcaA (HSM_0384): Predicted sulfatase
  purD (HSM_0383): Phosphoribosylamine-glycine ligase (EC 6.3.4.13)
  glyA (HSM_0382): Serine hydroxymethyltransferase (EC 2.1.2.1)
Operon cvpA-purF
  Site: ACGCAAACGTTTTCCT at -69 (score 6)
  cvpA (HSM_1395): Colicin V production protein
  purF (HSM_1394): Amidophosphoribosyltransferase (EC 2.4.2.14)
